Organism: Homo sapiens
Source: CORUM
Cell line: HEK293 cells
Purification: coimmunoprecipitation
Reference: PMID 19268428

Subunits (3):
- COPS2 (COP9 signalosome subunit 2): COP9 signalosome complex subunit 2
- ABCA1 (ATP binding cassette subfamily A member 1): Phospholipid-transporting ATPase ABCA1
- COPS5 (COP9 signalosome subunit 5): COP9 signalosome complex subunit 5

Complex: ABCA1- CSN2-CSN5 complex
ABCA1 has been suggested to be degraded by proteasome in cholesterol-loaded macrophages, however, the mechanism and regulation of proteasomal degradation of ABCA1 remain unclear. In this study, it was analyzed the putative interaction between ABCA1 and COP9 signalosome (CSN), a key molecule in controlling protein ubiquitination and deubiquitination. CSN2 and CSN5, subunits of COP9 CSN complex, were coprecipitated with ABCA1 when coexpressed in HEK293 cells and proteasomal degradation was inhibited by MG132. Overexpression of CSN2 increased endogenous CSN7 and CSN8, and decreased ubiquitinylated forms of ABCA1. These results suggest that CSN is a key molecule which controls the ubiquitinylation and deubiquitinylation of ABCA1, and is thus an important target for developing potential drugs to prevent atherosclerosis.
Functions: regulation of protein ubiquitination
